Pathway figure: Roles of cancer‐associated fibroblasts (CAFs) in cancer chemoresistance
Paper: Functional diversity of cancer‐associated fibroblasts in modulating drug resistance. Luke Bu, et al. Cancer Sci. 2020 Oct;111(10):3468-3477. PMC7541012, F2
Automatic matches of the figure's words to Homo sapiens gene names (unchecked): LRP6, STAT3, IL6, IRAK4, HGF, LIF, IGF1, WNT5A, CHI3L1, GFPT2, IL10, BCL2, H19

Caption: Roles of cancer‐associated fibroblasts (CAFs) in cancer chemoresistance. CAFs affect anticancer resistance through various mechanisms, including secreted factors (red), the promotion of cancer stemness (orange), metabolic modulations (blue), and interference with immunotherapy (green). Upon stimulation with factors such as annexin A6, WNT16B, IL‐6, IL‐1β, IL‐8, and HGF, chemoresistance is enhanced via downstream pathways, including the STAT3, FAK‐YAP, NF‐κB and PI3K/p‐AKT signaling pathways. Stemness is increased by activation of ERK1/2, upregulation of GLI2, induction of IL‐6 and/or IL‐8 secretion from CD10+GPR77+ CAFs and activation of the SHH pathway. WNT5a also induces CAFs to produce stem cell niche factors. Furthermore, Ras signaling is facilitated by glutamine from CAFs through macropinocytosis, GFPT2 and HGF from CAFs reprograming cancer cells to engage in glycolysis, and GPER from cancer cells induced CAFs to produce lactate transporters that support cancer metabolism; all these activities eventually lead to drug resistance. Finally, CAFs polarize macrophages into the M2 phenotype, which suppress T cell activity. At the same time, CAFs secrete TGF‐β, PGE2, and IDO to alter the functions of NK cells and T cells
